phomactins biosynthetic gene cluster (FunBGCs FBGC00676)

Organism: Phoma sp. ATCC 74077
Core enzymes: TC (Class1), PPPS

Genes, in cluster order
- phmB (WNN28535.1; 357 aa, -): geranylgeranyl pyrophosphate synthase PhmB
- phmA (WNN28534.1; 319 aa, +): terpene synthase PhmA
- phmG (WNN28537.1; 434 aa, +): transcription factor PhmG
- phmD (WNN28540.1; 502 aa, -): HMG-CoA reductase PhmD
- phmF (WNN28541.1; 571 aa, +): major facilitator superfamily transporter PhmF
- phmC (WNN28533.1; 507 aa, -): cytochrome P450 monooxygenase PhmC

References: PMID 37804495, doi:10.1002/anie.202312996